Organism: Homo sapiens
Assembly: Heterodimer

Components:
- GLI2 (Transcription activator GLI2, UniProt P10070), 1 copy
- SUFU (Suppressor of fused homolog, UniProt Q9UMX1), 1 copy

Reactome: R-HSA-5610589, R-HSA-5610598, R-HSA-5610608, R-HSA-5610536, R-HSA-5610584
Evidence: biological system reconstruction evidence based on paralogy evidence used in manual assertion (ECO:0005546)

Complex: GLI2-SUFU complex
Complex Portal accession: CPX-148
Also called: SUFU-GLI1 complex

Transcriptional modulator complex, the formation of which regulates the activity of GLI transcription factors. Role as a negative regulator of the hedgehog-signalling network and plays a fundamental role in the control of development, cell proliferation and differentiation.

Properties: GLI binding causes major conformational changes in SUFU, stabilizing SUFU in a "closed" state. The "open" conformation of SUFU is promoted by Hedgehog signalling, when it dissociates from GLI.

Gene Ontology: GLI-SUFU complex (GO:1990788); regulation of DNA-templated transcription (GO:0006355)